Text mining of the figure suggests these Homo sapiens genes: SFN, RUNX2, FAS, CBS, SMAD1, MSC, NFATC1, 100187907, CTSK, DCSTAMP, OSCAR, NQO1, GCLM, GCLC, PRDX1
Text mining of the figure suggests these Mus musculus genes: Sfn, Runx2, Fas, Bsp, Cbs, Smad1, alp, Msc, Nfatc1, Ctsk, Oscar, Nqo1, Gclm, Gclc, Prdx1

Caption: Molecular targets of purified OSCs molecules in bone cells. Osteoblastogenesis and osteoclastogenesis are the two key processes of bone remodeling and are regulated by a tightly organized activation of specific molecular targets. This figure shows a schematic representation of a mesenchymal stromal cells/osteoblast and a monocyte/osteoclast to highlight the specific molecular targets regulated by OSCs at different stages of differentiation from precursors to fully differentiated cells. Among the OSCs which drives the modulation of specific molecular targets are allicin, allyl sulfide (AS), sulforaphane (SFN), glucoraphanin (GRA) and diallyl sulfide (DADS). The overall effects are an activation of osteogenic differentiation in mesenchymal stromal cells and both a direct and indirect inhibition of osteoclast differentiation. Follows a list of the molecular targets shown in the figure. Markers of osteoblastogenesis: osteocalcin (OCN), runt-related transcription factor 2 (RUNX-2), alkaline phosphatase (ALP), WNT1-inducible-signaling pathway protein 1 (WISP-1), bone sialoprotein (BSP), cystathionine-β-synthase (CBS), SMAD family member 1 (SMAD-1). Markers of regulators of osteoclastogenesis produced by mesenchymal stromal cells or osteoblasts: receptor activator of nuclear factor-κB ligand (RANKL), osteoprotegerin (OPG). Marker of cells survival and stress response: FAS, caspase 3/7, nuclear factor erythroid-derived 2-related factor 2 (NRF2), NAD(P)H: quinone oxidoreductase 1 (NQO1), heme oxygenase-1 (HO1), glutamate cysteine ligase catalytic subunit (GCLC), glutamate-cysteine ligase modifier subunit (GCLM), peroxiredoxin 1 (PRDX-1). Markers of osteoclasts: nuclear factor of activated T-cells cytoplasmic 1 (NFATc1), cathepsin K (CTSK), receptor activator of NF-KB (RANK), osteoclast stimulatory transmembrane protein (OC-STAMP), dendritic cell specific transmembrane protein (DC-STAMP), osteoclasts-specific activating receptor (OSCAR), tartrate-resistant acid phosphatase (TRAP), calcitonin receptor (CTR), c-fos, tartrate-resistant acid phosphatase 5b (TRAP-5b), matrix metallopeptidase 9 (MMP-9). See the text for details.
Paper: Dietary organosulfur compounds: Emerging players in the regulation of bone homeostasis by plant-derived molecules. Laura Gambari, et al. Front Endocrinol (Lausanne). 2022;13:937956. PMC9521401, F2
Pathway figure: Dietary organosulfur compounds: Emerging players in the regulation of bone homeostasis by plant-derived molecules
